Curated chemical-gene interactions, Comparative Toxicogenomics Database
Organism: organism not stated

The compound results in decreased activity of protein:
- MME (PMID 16364833)

Compound: CGS 24592 (MeSH C086164)
